Reaction: NADH + S-Nitrosoglutathione <-> NAD+ + Glutathione sulfinamide (SABIO-RK)
MetaNetX Reaction: MNXR130779

Escherichia coli: nitric oxide dioxygenase (EC 1.14.12.17), hmp (P24232). Source: Flavohemoglobin detoxifies nitric oxide in aerobic, but not anaerobic, Escherichia coli. Evidence for a novel inducible anaerobic nitric oxide-scavenging activity (PMID 11751864).
  S-Nitrosoglutathione + NADH => NAD+ + Glutathione sulfinamide; recombinant; pH 7, 37 °C; concentration(S-Nitrosoglutathione) 0.001 M, concentration(FAD) 1e-06 M, kcat 0.03 s^-1, concentration(NADH) 0.0001 M
Homo sapiens: alcohol dehydrogenase (EC 1.1.1.1).
  NADH + S-Nitrosoglutathione => NAD+ + Glutathione sulfinamide; rate law Michaelis-Menten; recombinant; pH 7.5, 25 °C; Km(S-Nitrosoglutathione) 2.7e-05 ± 8e-06 M, concentration(NADH) 0.0001 M, kcat/Km(S-Nitrosoglutathione) 1.5e+06 M^-1 s^-1, kcat 40 ± 6.667 s^-1
  NADH + S-Nitrosoglutathione => Glutathione sulfinamide + NAD+; rate law Michaelis-Menten; recombinant; pH 7.5, 25 °C; kcat 45 ± 6.667 s^-1, kcat/Km(NADH) 5.667e+06 M^-1 s^-1, concentration(S-Nitrosoglutathione) 0.0005 M, Km(NADH) 8e-06 ± 2.5e-06 M
Homo sapiens: alcohol dehydrogenase (EC 1.1.1.1), ADH5 (P11766). Source: Reduction of S-nitrosoglutathione by human alcohol dehydrogenase 3 is an irreversible reaction as analysed by electrospray mass spectrometry (PMID 12631283).
  NADH + S-Nitrosoglutathione => Glutathione sulfinamide + NAD+
  values for wildtype Alcohol dehydrogenase class-3, pH 7.5, 25.0 °C: Km(S-Nitrosoglutathione) 2.7e-05 M, Km(NADH) 8e-06 M, kcat(S-Nitrosoglutathione) 40 s^-1, kcat(NADH) 45 s^-1, kcat/Km(S-Nitrosoglutathione) 1.5e+06 M^-1 s^-1, kcat/Km(NADH) 5.667e+06 M^-1 s^-1
  values for mutant Alcohol dehydrogenase class-3 Arg115Ser, pH 7.5, 25.0 °C: Km(S-Nitrosoglutathione) 0.0007 M, Km(NADH) 1e-05 M, kcat(S-Nitrosoglutathione) 45.83 s^-1, kcat(NADH) 30 s^-1, kcat/Km(S-Nitrosoglutathione) 6.5e+04 M^-1 s^-1, kcat/Km(NADH) 3e+06 M^-1 s^-1
  values for mutant Alcohol dehydrogenase class-3 Arg115Lys, pH 7.5, 25.0 °C: Km(S-Nitrosoglutathione) 0.00014 M, Km(NADH) 8e-06 M, kcat(S-Nitrosoglutathione) 56.67 s^-1, kcat(NADH) 31.67 s^-1, kcat/Km(S-Nitrosoglutathione) 4e+05 M^-1 s^-1, kcat/Km(NADH) 4e+06 M^-1 s^-1